# Fibrin
Type: complex
Organism: Homo sapiens
Identifier: SIGNOR-C317
Members: Fibrinogen

Targets:
Fibrin (complex) up-regulates PLAT (indirect). PMID 1447176
Fibrin (complex) up-regulates Fibrin_clot_formation (phenotype) by binding. PMID 18544683